Caption: Apical transport during influenza A virus infection. The viral infection cycle starts with a recognition of a glycan receptor (e.g., sialylated glycan) on the cellular membrane by viral HA. The virus enters the cell through endocytosis (); in the acidic environment in the endosome, protons traverse the viral membrane through M2, facilitating viral fusion and release of the viral genome into the cellular cytoplasm. Then the viral ribonucleoproteins (vRNPs) are transported into the nucleus followed by transcription and replication. Next vRNPs are cotrafficked with Rab proteins and use Rab11-dependent vesicular and microtubule-based transport pathway to be transported from the nucleus to the plasma membrane through the pericentriolar recycling endosome. The membrane proteins HA, NA, and M2 proteins traffic from the Golgi to the apical membrane. Finally, the viral particle buds and is released by the action of NA to the extracellular media.
Paper: Influenza Virus Infections in Polarized Cells. Beatriz Praena, et al. Viruses. 2022 Jun;14(6):1307. PMC9231244, F4
Pathway figure: Influenza Virus Infections in Polarized Cells
